(Gal)1 (GalNAc)1
KEGG glycan G09949

Properties:
  Mass: 383.4
  Composition: (Gal)1 (GalNAc)1

Cross-references:
  CCSD
  GlyTouCan: G20659ZK
  JCGGDB: JCGG-STR015055
